Organism: Burkholderia phymatum STM815
Source: RegPrecise 3
Regulator type: Transcription factor
Regulation mode: repressor
Size: 4 genes in 1 operons
Method: comparative genomics reconstruction; positions are relative to the first gene's start codon

Regulated operons:
Operon Bphy_6982-Bphy_6981-Bphy_6980-Bphy_6979
  Sites: TGTATACA at -111 (score 4.9); TGCATACA at -48 (score 4.1)
  Bphy_6982: Rieske (2Fe-2S) region
  Bphy_6981: glutamine synthetase family protein
  Bphy_6980: Ferredoxin, 2Fe-2S
  Bphy_6979: Ferredoxin reductase

Regulon: VanR regulon
Biological process: Vanillate utilization
Effector: Vanillate
Regulator family: GntR/Others
Regulator locus tag: Bphy_6983
Regulog: VanR - Burkholderia
